CellML model: A kinetically defined Na+/H+ antiporter within a mathematical model of the rat proximal tubule

Publication: PMID 7658195

This CellML model..........................................
ABSTRACT: The luminal membrane antiporter of the proximal tubule has been represented using the kinetic formulation of E. Heinz (1978. Mechanics and Engergetics of Biological Transport. Springer-Verlag, Berlin) with the assumption of equilibrium binding and 1:1 stoichiometry. Competitive binding and transport of NH+4 is included within this model. Ion affinities and permeation velocities were selected in a least-squares fit to the kinetic parameters determined experimentally in renal membrane vesicles (Aronson, P.S., M.A. Suhm, and J. Nee. 1983. Journal of Biological Chemistry. 258:6767-6771). The modifier role of internal H+ to enhance transport beyond the expected kinetics (Aronson, P.S., J. Nee, and M. A. Suhm. 1982. Nature. 299:161-163) is represented as a velocity effect of H+ binding to a single site. This kinetic formulation of the Na+/H+ antiporter was incorporated within a model of the rat proximal tubule (Weinstein, A. M. 1994. American Journal of Physiology. 267:F237-F248) as a replacement for the representation by linear nonequilibrium thermodynamics (NET). The membrane density of the antiporter was selected to yield agreement with the rate of tubular Na+ reabsorption. Simulation of 0.5 cm of tubule predicts that the activity of the Na+/H+ antiporter is the most important force for active secretion of ammonia. Model calculations of metabolic acid-base disturbances are performed and comparison is made among antiporter representations (kinetic model, kinetic model without internal modifier, and NET formulation). It is found that the ability to sharply turn off Na+/H+ exchange in cellular alkalosis substantially eliminates the cell volume increase associated with high HCO3- conditions. In the tubule model, diminished Na+/H+ exchange in alkalosis blunts the axial decrease in luminal HCO3- and thus diminishes paracellular reabsorption of Cl-. In this way, the kinetics of the Na+/H+ antiporter could act to enhance distal delivery of Na+, Cl-, and HCO3- in acute metabolic alkalosis.
The original paper reference is cited below:
A kinetically defined Na+/H+ antiporter within a mathematical model of the rat proximal tubule, A.M. Weinstein, 1995, The Journal of General Physiology , 105, 617-641. PubMed ID: 7658195

Component Concentrations
  values: C_ext_Na = 140 mM, C_ext_H = 0.0495 mM, C_ext_NH4 = 0.2 mM, C_int_Na = 19.6 mM, C_int_H = 0.001 mM, C_int_NH4 = 0.23 mM
  d(C_ext_Na)/dtime = 10
Component NHE3-baso-v2_Parameters
  values: XTxP0_NHE3-baso-v2_Na = 0.0016 nmol per s per cm2, XTxP0_NHE3-baso-v2_H = 0.00048 nmol per s per cm2, XTxP0_NHE3-baso-v2_NH4 = 0.0016 nmol per s per cm2, K_NHE3-baso-v2_Na = 30 mM, K_NHE3-baso-v2_H = 7.2e-05 mM, K_NHE3-baso-v2_NH4 = 27 mM
Component NHE3-baso-v2
  alpha_ext_Na = C_ext_Na / K_NHE3-baso-v2_Na
  beta_ext_H = C_ext_H / K_NHE3-baso-v2_H
  gamma_ext_NH4 = C_ext_NH4 / K_NHE3-baso-v2_NH4
  alpha_int_Na = C_int_Na / K_NHE3-baso-v2_Na
  beta_int_H = C_int_H / K_NHE3-baso-v2_H
  gamma_int_NH4 = C_int_NH4 / K_NHE3-baso-v2_NH4
  XTxP_NHE3-baso-v2_Na = XTxP0_NHE3-baso-v2_Na * 2 * C_int_H / (C_int_H + 1e-06)
  XTxP_NHE3-baso-v2_H = XTxP0_NHE3-baso-v2_H * 2 * C_int_H / (C_int_H + 1e-06)
  XTxP_NHE3-baso-v2_NH4 = XTxP0_NHE3-baso-v2_NH4 * 2 * C_int_H / (C_int_H + 1e-06)
  sum_NHE3-baso-v2 = (1 + alpha_ext_Na + beta_ext_H + gamma_ext_NH4) * (XTxP_NHE3-baso-v2_Na * alpha_int_Na + XTxP_NHE3-baso-v2_H * beta_int_H + XTxP_NHE3-baso-v2_NH4 * gamma_int_NH4) + (1 + alpha_int_Na + beta_int_H + gamma_int_NH4) * (XTxP_NHE3-baso-v2_Na * alpha_ext_Na + XTxP_NHE3-baso-v2_H * beta_ext_H + XTxP_NHE3-baso-v2_NH4 * gamma_ext_NH4)
  J_NHE3-baso-v2_Na = XTxP_NHE3-baso-v2_Na * XTxP_NHE3-baso-v2_H / sum_NHE3-baso-v2 * (alpha_ext_Na * beta_int_H - alpha_int_Na * beta_ext_H) + XTxP_NHE3-baso-v2_Na * XTxP_NHE3-baso-v2_NH4 / sum_NHE3-baso-v2 * (alpha_ext_Na * gamma_int_NH4 - alpha_int_Na * gamma_ext_NH4)
  J_NHE3-baso-v2_H = XTxP_NHE3-baso-v2_Na * XTxP_NHE3-baso-v2_H / sum_NHE3-baso-v2 * (alpha_int_Na * beta_ext_H - alpha_ext_Na * beta_int_H) + XTxP_NHE3-baso-v2_H * XTxP_NHE3-baso-v2_NH4 / sum_NHE3-baso-v2 * (beta_ext_H * gamma_int_NH4 - beta_int_H * gamma_ext_NH4)
  J_NHE3-baso-v2_NH4 = XTxP_NHE3-baso-v2_Na * XTxP_NHE3-baso-v2_NH4 / sum_NHE3-baso-v2 * (alpha_int_Na * gamma_ext_NH4 - alpha_ext_Na * gamma_int_NH4) + XTxP_NHE3-baso-v2_H * XTxP_NHE3-baso-v2_NH4 / sum_NHE3-baso-v2 * (gamma_ext_NH4 * beta_int_H - beta_ext_H * gamma_int_NH4)